Organism: Jannaschia sp. (strain CCS1)

Sub-pathway: UDP from UMP (UMPK route)
Step 1 of 1: Uridylate kinase, gene pyrH (Jann_2460), UniProt Q28PI5, EC 2.7.4.22
  UMP + ATP = UDP + ADP [RHEA:24400]
  Regulation: Allosterically activated by GTP. Inhibited by UTP.
  Location: Cytoplasm
  Evidence for the pathway: by sequence model

Sub-pathway: CTP from UDP
Step 2 of 2: CTP synthase, gene pyrG (Jann_3181), UniProt Q28MG4, EC 6.3.4.2
  UTP + L-glutamine + ATP + H2O = CTP + L-glutamate + ADP + phosphate + 2 H(+) [RHEA:26426]
  L-glutamine + H2O = L-glutamate + NH4(+) [RHEA:15889]
  UTP + NH4(+) + ATP = CTP + ADP + phosphate + 2 H(+) [RHEA:16597]
  Regulation: Allosterically activated by GTP, when glutamine is the substrate; GTP has no effect on the reaction when ammonia is the substrate. The allosteric effector GTP functions by stabilizing the protein conformation that binds the tetrahedral intermediate(s) formed during glutamine hydrolysis. Inhibited by the product CTP, via allosteric rather than competitive inhibition.
  Evidence for the pathway: by sequence model

Pathway: CTP biosynthesis via de novo pathway (pyrimidine metabolism) in Jannaschia sp. (strain CCS1).
